Scap, SREBF chaperone (Rattus norvegicus)

Lipid-related gene in the LIPID MAPS Proteome Database (LMP013198). Gene ID 301024. UniProt A2RRU4.

Map Location: 8q32
Function: Escort protein required for cholesterol as well as lipid homeostasis. Regulates export of the SCAP/SREBF complex from the ER upon low cholesterol. Formation of a ternary complex with INSIG at high sterol concentrations leads to masking of an ER-export signal in SCAP and retention of the complex in the ER. Low sterol concentrations trigger release of INSIG, a conformational change in the SSC domain of SCAP, unmasking of the ER export signal, recruitment into COPII-coated vesicles, transport to the Golgi complex, proteolytic cleavage of SREBF in the Golgi, release of the transcription factor fragment of SREBF from the membrane, its import into the nucleus and up-regulation of LDLR, INSIG1 and the mevalonate pathway (By similarity)
Similarity: Belongs to the WD repeat SCAP family
Similarity: Contains 1 SSD (sterol-sensing) domain
Similarity: Contains 7 WD repeats. {ECO:0000255 PROSITE- ProRule:PRU00221}.
Subcellular Location: Endoplasmic reticulum membrane ; Multi-pass membrane protein . Golgi apparatus membrane ; Multi-pass membrane protein . Cytoplasmic vesicle, COPII-coated vesicle membrane ; Multi-pass membrane protein . Note=Moves from the endoplasmic reticulum to the Golgi in the absence of sterols
Subunit: Membrane region forms a homotetramer. Forms a stable complex with SREBF1/SREBP1 or SREBF2/SREBP2 through its C-terminal cytoplasmic domain. Forms a ternary complex with INSIG1 or INSIG2 through its transmembrane domains at high sterol concentrations. Interacts with the SEC23/SEC24 complex in a SAR1-GTP-dependent manner through an ER export signal in its third cytoplasmic loop. Binds cholesterol through its SSC domain. Component of SCAP/SREBP complex composed of SREBF2, SCAP and RNF139; the complex hampers the interaction between SCAP and SEC24B, thereby reducing SREBF2 proteolytic processing. Interacts with RNF139; the interaction inhibits the interaction of SCAP with SEC24B and hampering the ER to Golgi transport of the SCAP/SREBP complex (By similarity)
Reactome pathways: Metabolism; Metabolism of lipids and lipoproteins; Regulation of cholesterol biosynthesis by SREBP (SREBF)
GO function: protein complex binding (IPI)
GO process: aging (IEP); cholesterol metabolic process (IEA); regulation of cholesterol biosynthetic process (IEA); regulation of fatty acid biosynthetic process (IEA); response to hypoxia (IEA); response to insulin (IEA); SREBP signaling pathway (IEA)
GO component: cytoplasmic vesicle (IEA); endoplasmic reticulum membrane (IEA); Golgi apparatus (IEA); integral component of membrane (IEA); intracellular membrane-bounded organelle (IDA); protein complex (IDA)
Domains: Sterol-sensing domain; WD40 repeat, conserved site; WD40-repeat-containing domain; WD40/YVTN repeat-like-containing domain; WD40_repeat